Organism: Natronomonas pharaonis (strain ATCC 35678 / DSM 2160 / CIP 103997 / JCM 8858 / NBRC 14720 / NCIMB 2260 / Gabara) (Halobacterium pharaonis)

Sub-pathway: (S)-tetrahydrodipicolinate from L-aspartate
Step 3 of 4: 4-hydroxy-tetrahydrodipicolinate synthase, gene dapA (NP_1490A), UniProt Q3ISQ0, EC 4.3.3.7
  L-aspartate 4-semialdehyde + pyruvate = (2S,4S)-4-hydroxy-2,3,4,5-tetrahydrodipicolinate + H2O + H(+) [RHEA:34171]
  Location: Cytoplasm
  Function: Catalyzes the condensation of (S)-aspartate-beta-semialdehyde [(S)-ASA] and pyruvate to 4-hydroxy-tetrahydrodipicolinate (HTPA).
  Evidence for the pathway: by sequence model
Step 4 of 4: 4-hydroxy-tetrahydrodipicolinate reductase, gene dapB (NP_1492A), UniProt Q3ISP9, EC 1.17.1.8
  (S)-2,3,4,5-tetrahydrodipicolinate + NAD(+) + H2O = (2S,4S)-4-hydroxy-2,3,4,5-tetrahydrodipicolinate + NADH + H(+) [RHEA:35323]
  (S)-2,3,4,5-tetrahydrodipicolinate + NADP(+) + H2O = (2S,4S)-4-hydroxy-2,3,4,5-tetrahydrodipicolinate + NADPH + H(+) [RHEA:35331]
  Location: Cytoplasm
  Evidence for the pathway: by sequence model

Pathway: L-lysine biosynthesis via DAP pathway (amino-acid biosynthesis) in Natronomonas pharaonis (strain ATCC 35678 / DSM 2160 / CIP 103997 / JCM 8858 / NBRC 14720 / NCIMB 2260 / Gabara) (Halobacterium pharaonis).
